A KEGG ortholog group

Pathways
* Ribosome (map03010)
* Coronavirus disease - COVID-19 (map05171)

Functional classification
* KEGG Orthology (KO) > Brite Hierarchies > Protein families: genetic information processing > Ribosome
* Ribosome > Ribosomal proteins > Eukaryotes > Small subunit
* Ribosomal proteins [br01610.html] > Ribosomal proteins in prokaryotes and eukaryotes

This ortholog is small subunit ribosomal protein S20e.
KEGG ortholog K02969
Symbol: RP-S20e, RPS20

Genes in model organisms
* Homo sapiens (human): RPS20
* Mus musculus (house mouse): Rps20
* Drosophila melanogaster (fruit fly): RpS20
* Caenorhabditis elegans (nematode): rps-20
* Saccharomyces cerevisiae (budding yeast): RPS20
* Arabidopsis thaliana (thale cress): AT3G45030, AT3G47370, AT5G62300
* Rattus norvegicus (rat): Rps20l4, Rps20-ps12, Rps20-ps10, Rps20-ps11, 100909911, 120098771, 120103001, Rps20, Rps20l1, Rps20l2, Rps20l3, Rps20l6
* Danio rerio (zebrafish): rps20
* Schizosaccharomyces pombe (fission yeast): rps20
* Oryza sativa japonica (Japanese rice): 4332257, OsJ_20022, 4348185

Cross-references
* COG: COG0051
* GO: 0022627

References
* Vladimirov SN et al. Characterization of the human small-ribosomal-subunit proteins by N-terminal and internal sequencing, and mass spectrometry. Eur J Biochem 239:144-9 (1996) PMID:8706699
* Cuchalova L et al. The RNA recognition motif of eukaryotic translation initiation factor 3g (eIF3g) is required for resumption of scanning of posttermination ribosomes for reinitiation on GCN4 and together with eIF3i stimulates linear scanning. Mol Cell Biol 30:4671-86 (2010) doi:10.1128/MCB.00430-10
